KDO II ethanolaminephosphotransferase
KEGG ortholog K12975
Symbol: eptB
EC: 2.7.8.42

Reactions catalysed
  Phosphatidylethanolamine + KDO2-lipid A <=> 1,2-Diacyl-sn-glycerol + PEtN-KDO2-lipid A (R11204)
  Phosphatidylethanolamine + KDO2-lipid IVA <=> 1,2-Diacyl-sn-glycerol + PEtN-KDO2-lipid IV(A) (R11205)

Pathways
  Lipopolysaccharide biosynthesis (map00540)
  Cationic antimicrobial peptide (CAMP) resistance (map01503)

Functional classification
  KEGG Orthology (KO) > Brite Hierarchies > Protein families: metabolism > Lipopolysaccharide biosynthesis proteins
  Enzymes > 2. Transferases > 2.7  Transferring phosphorus-containing groups > 2.7.8  Transferases for other substituted phosphate groups > 2.7.8.42  Kdo2-lipid A phosphoethanolamine 7''-transferase
  Lipopolysaccharide biosynthesis proteins > Lipid A

Genes in model organisms
  Escherichia coli K-12 MG1655: eptB

Cross-references
  COG: COG2194
  GO: 0043838

References
  Reynolds CM et al. A phosphoethanolamine transferase specific for the outer 3-deoxy-D-manno-octulosonic acid residue of Escherichia coli lipopolysaccharide. Identification of the eptB gene and Ca2+ hypersensitivity of an eptB deletion mutant. J Biol Chem 280:21202-11 (2005) doi:10.1074/jbc.M500964200
